Reaction: (2E,4Z)-5-hydroxypenta-2,4-diene-1,2,5-tricarboxylate (MNXM1370847) = (3E,5R)-5-carboxy-2-oxohept-3-enedioate (MNXM730306)
Mass and charge balanced.
Compounds:
- (2E,4Z)-5-hydroxypenta-2,4-diene-1,2,5-tricarboxylate (MNXM1370847; chebi:47961), C8H5O7, charge -3, SMILES O=C([O-])C/C(=C\C=C(/O)C(=O)[O-])C(=O)[O-]
- (3E,5R)-5-carboxy-2-oxohept-3-enedioate (MNXM730306; chebi:87491), C8H5O7, charge -3, SMILES O=C([O-])C[C@H](/C=C/C(=O)C(=O)[O-])C(=O)[O-]

The same reaction in each source database:
- MetaCyc: 5-carboxymethyl-2-hydroxymuconate => (3E,5R)-5-carboxy-2-oxohept-3-enedioate
- Rhea: (2E,4Z)-5-hydroxypenta-2,4-diene-1,2,5-tricarboxylate = (3E,5R)-5-carboxy-2-oxohept-3-enedioate

Names: 5-carboxymethyl-2-hydroxymuconate Delta-isomerase
EC numbers: 5.3.3.10 (5-carboxymethyl-2-hydroxymuconate Delta-isomerase)
Source identifiers: MetaCyc 5.3.3.10-RXN, Rhea 18813
MetaNetX MNXR198104
